FAM98A: innate immunity interactions
Curated in InnateDB. Organism: Homo sapiens.

- BMI1 physically associates with FAM98A (physical association). coimmunoprecipitation, epithelial cell, prostate gland, PMID 24457600